# Ethylbenzene + Oxygen + NADH + H+ <=> (S)-1-Phenylethanol + NAD+ + H2O
KEGG reaction R05425

## Equation
Ethylbenzene + Oxygen + NADH + H+ <=> (S)-1-Phenylethanol + NAD+ + H2O

## Compounds
* H2O (C00001, H2O)
* NAD+ (C00003, C21H28N7O14P2)
* NADH (C00004, C21H29N7O14P2)
* Oxygen (C00007, O2)
* H+ (C00080, H)
* Ethylbenzene (C07111, C8H10)
* (S)-1-Phenylethanol (C11348, C8H10O)

## Substrate-product pairs
* NAD+ / NADH (RC00001)
* Ethylbenzene / (S)-1-Phenylethanol (RC00275)

## Pathways
* Ethylbenzene degradation (map00642)
* Microbial metabolism in diverse environments (map01120)

## Enzymes
* naphthalene 1,2-dioxygenase (EC 1.14.12.12)

## Orthologs
* naphthalene 1,2-dioxygenase ferredoxin component (nahAb, nagAb, K14578)
* naphthalene 1,2-dioxygenase subunit alpha (nahAc, ndoB, K14579)
* naphthalene 1,2-dioxygenase subunit beta (nahAd, ndoC, K14580)
* naphthalene 1,2-dioxygenase ferredoxin reductase component (nahAa, nagAa, K14581)
